EC 4.98.1.1: protoporphyrin ferrochelatase (BRENDA) (part 7 of 8)
Reaction: protoheme + 2 H+ = protoporphyrin + Fe2+

pH range:
- 6.3-8.6; Rattus norvegicus [Koller 1976]
- 6.8-8.3; Hordeum vulgare [Little 1976]
- 6.8-9.5; Rattus norvegicus [Taketani 1981]
- 7.2-8.8; Neurospora crassa [Birkmayer 1969]

Temperature optimum:
- 30 °C; Synechocystis sp. [Storm 2013]
- 37 °C; Chironomidae [Leung 2001]
- 37 °C (assay at); Sus scrofa, Homo sapiens [Abril 2022, Mansi 2022, Abril 2021]
- 45 °C; Mus musculus [Taketani 2007]
- 50 °C; Rattus norvegicus [Koller 1976]

Temperature range:
- 18-37 °C (Q10: 2.9 kcal/mol); Lactuca sativa [King 1968]
- 55.8 °C (Tm, wild-type in phosphate buffer); Mus musculus [Franco 2005]
- 56 °C (Tm, wild-type in bicine buffer); Mus musculus [Franco 2005]
- 57.5 °C (Tm, mutant E289A); Mus musculus [Franco 2005]
- 61 °C (Tm, mutant E289Q); Mus musculus [Franco 2005]

pI:
- 5.12 (predicted from amino acid sequence); Chlamydomonas reinhardtii [van Lis 2005]
- 7.35 (isoelectric focusing); Chironomidae [Leung 2001]

Stability:
- ferrochelatase shows a calculated half-life of approximately 35 h in vivo; Mus musculus, Homo sapiens [Crooks 2010]
- in absence of dithiothreitol or glycerol enzyme activity diminishes rapidly; Rattus norvegicus [Taketani 1981]
- influence of Sus scrofa liver drying as a stabilisation method on ferrochelatase activity for zinc protoporphyrin formation, overview. The drying process at moderate temperatures close to room conditions (10-20 C) is considered to be an effective method for FeCH preservation since it is possible to stabilise the liver, and the loss of FeCH activity is minimised, drying kinetics and mathematical model fitting; Sus scrofa [Abril 2022]
- region II is critical for both the stability and enzyme activity of Synechocystis ferrochelatase; Synechocystis sp. [Sobotka 2011]

Storage:
- -30°C less loss of activity than under unfrozen conditions; Bos taurus [Taketani 1986]
- 18°C, in 20 mM Tris-HCl (pH 8.0) containing 0.3 M NaCl, about 2 weeks, 42% residual activity; Saccharomyces cerevisiae [Chau 2011]
- 2 days, 4°C, 20% glycerol, 1 mM dithiothreitol, no loss of activity; Bos taurus [Taketani 1986]
- 4°C, in 20 mM Tris-HCl (pH 8.0) containing 0.3 M NaCl, 1 month, no loss of activity; Saccharomyces cerevisiae [Chau 2011]
- membrane-bound enzyme stable to freezing for months, storage at 4°C for at least several weeks, solubilized enzyme labile; Cereibacter sphaeroides [Dailey 1982]
- stable for at 1 month, -25°C, 50% loss of activity, 4°C, 1 week; Rattus norvegicus [Taketani 1981]
- stable for several months, pH 7.8, 70°C; Novispirillum itersonii [Dailey 1977]
- t1/2: 12 h, 4°C or 20°C, beta-mercaptoethanol; Rattus norvegicus [Mailer 1980]

Oxidation stability:
- FECH is destabilized by oxygen and mitochondrial oxidative stress; Mus musculus, Homo sapiens [Crooks 2010]
- glutathione, cysteine, dithiothreitol protect against autooxidation; Rattus norvegicus [Taketani 1981]

Crystal structure:
- by the hanging drop method, crystals of mutant E343K with the substrate protoporphyrin IX and mutant R115L without bound substrate. Enzyme with porphyrin bound possesses a significantly more closed active site conformation. In the substrate-bound form, the jaws of the active site mouth are closed so that the porphyrin substrate is completely engulfed in the pocket; Homo sapiens [Medlock 2007b]
- crystals of wild-type and mutants H183A, H88A and K87A with iron, by addition of solid (NH4)2Fe(SO4)2 x 6 H2O, 1.2 A to 1.7 A resolution; Bacillus subtilis [Hansson 2007]
- crystals of wild-type enzyme in the presence of ammonium chloride or manganese chloride, wild-type enzyme adopts a predominantly open conformation; Homo sapiens [Medlock 2007a]
- free form, in complex with Co(II) and in complex with Cd(II) and Hg(I); Saccharomyces cerevisiae [BRENDA reference 650118]
- in complex with N-methylmesoporphyrin, with and without Cu2+; Bacillus subtilis [Lecerof 2000]
- Mg2+ is required for the formation of Bacillus subtilis ferrochelatase crystals; Bacillus subtilis [Hansson 2006]
- mutant enzymes E343D and E343Q in the presence of cobalt chloride, hanging drop vapor diffusion method, using 0.1 M Bis-Tris pH 6.5, 0.05 M ammonium sulfate and a range of pentaerythritol ethoxylate (15/4 EO/OH) varying from 20% to 35% (w/v); Homo sapiens [Medlock 2021]
- overview; Bacillus subtilis [Dailey 2000, Ferreira 1999]
- quantum mechanical/molecular mechanics studies. The ferrous iron probably coordinates with residue Met76 at the binding site, and His263 plays the role of proton acceptor. The rate-determining step is either the first proton removed by His263 or the proton transition within the porphyrin with an energy barrier of 14.99 or 14.87 kcal/mol, respectively; Homo sapiens [Wu 2016]
- structure in presence of iron. Only a single iron ion is found in the active site, coordinated in a square pyramidal fashion by two amino acid residues, His183 and Glu264, and three water molecules. This iron ion is not present in the structure of a His183Ala modified ferrochelatase. Insertion of a metal ion into protoporphyrin IX by ferrochelatase occurs from a metal binding site represented by His183 and Glu264; Bacillus subtilis [Hansson 2007]
- vapor diffusion hanging drop, 291 K, 0.05 M ammonium sulfate, 0.1 M Bis-Tris pH 6.5, 20% pentaerythritolethyloxylate, data for crystals obtained with wild-type human ferrochelatase treated with protoporphyrin IX and Hg, 1.6 A resolution; data for crystals obtained with wild-type human ferrochelatase treated with protoporphyrin IX and Cd, 1.8 A resolution, data for crystals obtained with the F110A variant of human ferrochelatase treated with deuteroporphyrin and Mn, 2.0 A resolution, data for crystals obtained with the F110A variant of human ferrochelatase treated with deuteroporphyrin and Ni, 2.20 A resolution; Homo sapiens [Medlock 2009]
- wild-type and mutants Y13F and H183C with N-methyl mesoporphyrin; Bacillus subtilis [Shipovskov 2005]

Cloning:
- co-expression of just one native protein, ferrochelatase, in the presence of 60 microM delta-aminolevulinic acid (10 mg/l) is sufficient for 100% heme incorporation into three unrelated heme proteins derived from different organisms; Escherichia coli [Sudhamsu 2010]
- Escherichia coli deltavis cells harbouring plasmids encoding active ferrochelatase mutants, wild-type murine ferrochelatase and mutants overexpressed, under the control of the Escherichia coli alkaline phosphatase promoter phoA, in Escherichia coli BL21(DE3) cells; Mus musculus [Shi 2006b]
- Escherichia coli expressing His-tagged ferrochelatase; Homo sapiens [Taketani 2007]
- expressed in a Saccharomyces cerevisiae hem15-deficient strain; Cryptococcus neoformans [Idnurm 2010]
- expressed in Escherichia coli; Drosophila melanogaster, Bacillus subtilis, Cyanidioschyzon merolae [Wang 1999, Hansson 1994, Hansson 1995, Watanabe 2013]
- expressed in Escherichia coli BL21 cells; Sus scrofa [Chau 2010]
- expressed in Escherichia coli BL21(DE3) cells; Bacillus subtilis, Saccharomyces cerevisiae, Sus scrofa, Thermus thermophilus [Hansson 2011, Chau 2011]
- expressed in Escherichia coli HB101 cells; Homo sapiens [Asuru 2011, Asuru 2012]
- expressed in Escherichia coli Rosetta 2 (DE3) cells; Synechocystis sp. [Storm 2013]
- expressed in Oryza sativa cultivar Dongjin; Oryza sativa Japonica Group [Kang 2010]
- expression in Escherichia coli; Gallus gallus, Xenopus laevis, Plasmodium falciparum, Mus musculus, Bacillus subtilis, Homo sapiens, Chironomus sp., Chlamydomonas reinhardtii, Vibrio vulnificus [Day 1998, Varadharajan 2004, Shi 2006a, Kwon 2004, Ohgari 2005, Shi 2004, Hansson 2006, Shipovskov 2005, Leung 2004, van Lis 2005, Kim 2018]
- expression in Escherichia coli BL21(DE3); Bacillus subtilis [Hansson 2011]
- expression in Escherichia coli JM109; Homo sapiens [Najahi-Missaoui 2005, Davidson 2009]
- expression in Escherichia coli, wild-type and mutants E289Q and E289A; Mus musculus [Franco 2005]
- ferrochelatase protein is induced in parallel with mitoferrin-1 and Abcb10 during Friend mouse erythroleukemia cell erythroid differentiation; Homo sapiens [Chen 2010]
- into the eukaryotic expression plasmid pEYFP-N1, HeLa cells transiently transfected with YFP-tagged, wild-type FECH; Homo sapiens [Cobbold 2006]
- into the expression vector pTrcHisA, expressed in Escherichia coli hemH deletion mutant; Pseudomonas aeruginosa, Pseudomonas putida, Myxococcus xanthus, Bdellovibrio bacteriovorus, Porphyromonas gingivalis [Shepherd 2006]
- into the expression vector pTrcHisA, not expressed in Escherichia coli hemH deletion mutant; Azotobacter vinelandii [Shepherd 2006]
- overexpression in Escherichia coli; Mus musculus, Homo sapiens [Lloyd 1996, Sellers 1997, Okuda 1994]
- recombinant full-length and deltaH324 mutant expressed in Escherichia coli using the pET9a-His6 vector; Synechocystis sp. PCC 6803 [Sobotka 2008]
- recombinant human ferrochelatase (R115L) expressed in Escherichia coli JM109 cells; Homo sapiens [Hoggins 2007]
- wild-type and mutants expressed in Escherichia coli BL21(DE3); Bacillus subtilis [Hansson 2007]

Purification:
- anti-FLAG M2 affinity gel column chromatography or Ni2+-charged His-select resin column chromatography; Synechocystis sp. [Sobotka 2011]
- by gel filtration; Homo sapiens [Hoggins 2007, Cobbold 2006]
- by metal affinity chromatography; Homo sapiens [Medlock 2007b]
- chromatography; Homo sapiens [Davidson 2009]
- complex between protoporphyrinogen dehydrogenase PgdH1 and protoporphyrin ferrochelatase PpfC, recombinant protein; Vibrio vulnificus [Kim 2018]
- expressed in Escherichia coli; Gallus gallus, Xenopus laevis, Mus musculus, Homo sapiens, Drosophila melanogaster, Bacillus subtilis [Day 1998, Dailey 1994, Wang 1999, Hansson 1994, Hansson 1995, Okuda 1994]
- five-step purification, by gel filtration, purified about 410fold with a 3% yield; Mus musculus [Taketani 2007]
- immunopurification from mitochondrial extracts; Saccharomyces cerevisiae [Lange 2004]
- Ni-IMAC column chromatography and Sephacryl S-300 gel filtration; Synechocystis sp. [Storm 2013]
- Ni-NTA column chromatography. After aerobic purification, the cysteine residues can oxidize and release the [2Fe-2S] cluster, causing ferrochelatase to precipitate. CHAPS is best at solubilizing ferrochelatase, while retaining full activity as compared to the enzyme in sodium cholate; Homo sapiens [Asuru 2011]
- Ni2+-NTA bead chromatography; Saccharomyces cerevisiae, Sus scrofa, Thermus thermophilus [Chau 2011]
- Ni2+-NTA bead column chromatography, gel filtration; Sus scrofa [Chau 2010]
- partial; Plasmodium falciparum [Varadharajan 2004]
- precipitates immediately after purification, making it unsuitable for further analysis; Porphyromonas gingivalis [Shepherd 2006]
- recombinant enzyme, expressed in Escherichia coli; Cucumis sativus [Suzuki 2000]
- recombinant protein; Mus musculus [Shi 2006a]
- recombinant wild-type and mutants P255R, S249A/K250Q/V251C, K250M/V251L/W256Y, Q248P/S249G/K250P/G252W; Mus musculus [Shi 2004]
- the FeCH enzyme is extracted from raw or dried pork liver, crude extract; Sus scrofa [Abril 2022]
- the recombinant enzyme; Homo sapiens [Najahi-Missaoui 2005, Ohgari 2005]
- usage of high power ultrasound in continuous and pulsed modes to intensify the extraction of the enzyme FeCH from pork liver; Sus scrofa [Abril 2021]
- wild-type and deltaH324 mutant, by affinity chromatography and gel filtration; Synechocystis sp. PCC 6803 [Sobotka 2008]
- with Ni2+ beads; Homo sapiens [Taketani 2007]

Renaturation:
- using 50 mM Tris pH 8, 3 M guanidinium hydrochloride, 0.1 M NaCl and 0.1 mM Tris (2-carboxyethyl) phosphine; Synechocystis sp. [Storm 2013]

Application:
- C-terminal extension is critical for activity of FeCH and it is strictly required for oligomerization of the enzyme; Synechocystis sp. PCC 6803 [Sobotka 2008]
- conformational changes in a structurally conserved phi-helix that is predicted to have a central role in product release; Homo sapiens [Medlock 2007a]
- convergent evolution in prokaryotes; Pseudomonas aeruginosa, Pseudomonas putida, Mycobacterium tuberculosis, Azotobacter vinelandii, Myxococcus xanthus, Bdellovibrio bacteriovorus, Porphyromonas gingivalis [Shepherd 2006]
- convergent evolution in prokaryotes, possesses a cysteine-rich C-terminal extension similar to that of the human enzyme; Caulobacter vibrioides [Shepherd 2006]
- reverse reaction of ferrochelatase, which may contribute to a new route of the recycling of protoporphyrin and heme in cells; Mus musculus, Homo sapiens [Taketani 2007]
- analysis (Pro255 has a crucial role in maintaining an appropriate protein conformation and modulating the selectivity and/or regiospecificity of ferrochelatase, ferrochelatase mutants with improved tolerance towards N-methylprotoporphyrin may be potentially used in cell assay systems to study physiological responses to haem deficiency); Mus musculus [Shi 2006b]
- analysis (inhibition of ABCG2 transporter and ferrochelatase activity to enhance aminolevulinic acid-protoporphyrin IX fluorescence-guided tumor detection and resection. Aminolevulinic acid (ALA) has been clinically used as an intraoperative fluorescence probe for protoporphyrin IX (PpIX) fluorescence-guided tumor resection and a PDT agent for cancer treatment. Although tumor tissues often show increased ALA-PpIX fluorescence compared with normal tissues, which enables the use of ALA for tumor imaging and targeting, weak tumor PpIX fluorescence as well as the heterogeneity in tumor fluorescence severely limit its clinical application. Intracellular PpIX in tumor cells is reduced by two major mechanisms, efflux by ATP-binding cassette (ABC) transporters such as ABCG2 and bioconversion to form heme by ferrochelatase (FECH) in the heme biosynthesis pathway. Targeting these two predominant PpIX-reducing mechanisms for the enhancement of ALA-PpIX have yielded a plethora of promising results and stimulated the clinical exploration of these enhancement strategies. Development of ABCG2 and FECH inhibitors and rational use of these inhibitors to optimize ALA-based tumor detection and treatment); Homo sapiens [Mansi 2022]
- biotechnology (co-expression with ferrochelatase along with the addition of a small amount of delta-aminolevulinic acid, is sufficient to produce fully incorporated heme protein. This method is applicable for both Cys-ligated and His-ligated heme proteins); Escherichia coli [Sudhamsu 2010]
- diagnostics (mutations in the ferrochelatase gene are not responsible for palmoplantar skin phenotype observed in erythrokeratolysis hiemalis et estivalis of three unrelated Dutch Caucasian patients); Homo sapiens [Schimmel 2009]
- diagnostics (partial defiency of the last enzyme of the heme biosynthetic pathway (namely ferrochelatase) in humans is responsible for erythropoietic protoporphyria); Homo sapiens [Delaby 2009]
- drug development (inhibition of ABCG2 transporter and ferrochelatase activity to enhance aminolevulinic acid-protoporphyrin IX fluorescence-guided tumor detection and resection. Aminolevulinic acid (ALA) has been clinically used as an intraoperative fluorescence probe for protoporphyrin IX (PpIX) fluorescence-guided tumor resection and a PDT agent for cancer treatment. Although tumor tissues often show increased ALA-PpIX fluorescence compared with normal tissues, which enables the use of ALA for tumor imaging and targeting, weak tumor PpIX fluorescence as well as the heterogeneity in tumor fluorescence severely limit its clinical application. Intracellular PpIX in tumor cells is reduced by two major mechanisms, efflux by ATP-binding cassette (ABC) transporters such as ABCG2 and bioconversion to form heme by ferrochelatase (FECH) in the heme biosynthesis pathway. Targeting these two predominant PpIX-reducing mechanisms for the enhancement of ALA-PpIX have yielded a plethora of promising results and stimulated the clinical exploration of these enhancement strategies. Development of ABCG2 and FECH inhibitors and rational use of these inhibitors to optimize ALA-based tumor detection and treatment); Homo sapiens [Mansi 2022]
- food industry (Sus scrofa liver extracts with a high degree of FeCH activity are postulated as potential food ingredients for the meat industry, due to their ability to catalyse Zn-protoporphyrin (ZnPP) formation); Sus scrofa [Abril 2022]
- medicine (enzyme is essential for multiplication and intracellular survival as well as for the establishment of chronic disease); Brucella abortus [Almiron 2001]
- medicine (enzyme is not essential for bloodstream survival or nasopharyngeal colonization); Haemophilus influenzae [Schlor 2000]
- medicine (in bladder cancer cells, the expression of ferrochelatase shows a significant negative correlation with protoporphyrin IX accumulation in vitro. The expression of peptide transporter 1, heme oxygenase-1, and ferrochelatase in resected bladder specimens is correlated with protoporphyrin IX accumulation in bladder cancer cells in voided urine. The expression of ferrochelatase is a significant factor to predict positive 5-aminolevulinic acid-induced fluorescent cytology); Homo sapiens [Nakai 2016]
- medicine (involvement in erythropoietic protoporphyria, overview); Homo sapiens [Dailey 2000]
- medicine (involvement of enzymic defects with erythropoietic protoporphyria, overview); Homo sapiens [Ferreira 1999]
- medicine (photodynamic therapy (PDT) for tumors is based on the tumor-selective accumulation of a photosensitizer, protoporphyrin IX (PpIX), followed by irradiation with visible light, PpIX accumulation in 5-aminolevulinic acid, treated U937 cells is increased by the inhibition of ferrochelatase); Homo sapiens [Amo 2009]
- medicine (role in erythropoietic protoporphyria, deficiency of ferrochelatase); Homo sapiens [Cobbold 2006]
- medicine (siRNA-mediated knockdown of ferrochelatase suppresses heme synthesis and significantly increases intracellular protoporphyrin IX (PpIX) accumulation, this improves the phototoxicity of 5-aminolevulinic acid-based photodynamic therapy in urothelial cancer cell lines); Homo sapiens [Miyake 2009]

References:
[King 1968] King, R.F.G.J.; Page, E.R. Ferrochelatase of lettuce chloroplasts (1968), Biochem. J., 110, 45.
[Birkmayer 1969] Birkmayer, G.D.; Buecher, T. Ferrochelatase in wild-type and in cytoplasmatic mutants of Neurospora crassa (1969), FEBS Lett., 5, 28-30.
[Koller 1976] Koller, M.E.; Romslo, I.; Flatmark, T. Studies on the ferrochelatase activity of isolated rat liver mitochondria with special reference to the effect of oxidizable substrates and oxygen concentration (1976), Biochim. Biophys. Acta, 449, 480-490.
[Taketani 1986] Taketani, Sh.; Tanaka-Yoshioka, A.; Masaki, R.; Tashiro, Y.; Tokunaga, R. Association of ferrochelatase with Complex I in bovine heart mitochondria (1986), Biochim. Biophys. Acta, 883, 277-283.
[Little 1976] Little, H.N.; Jones, O.T.G. The subcellular localization and properties of the ferrochelatase of etiolated barley (1976), Biochem. J., 156, 309-314.
[Dailey 1977] Dailey, H.A. Purification and characterization of the membrane-bound ferrochelatase from Spirillum itersonii (1977), J. Bacteriol., 132, 302-307.
[Mailer 1980] Mailer, K.; Poulson, R. Ferrochelatase: isolation and purification via affinity chromatography (1980), Biochem. Biophys. Res. Commun., 96, 777-784.
[Taketani 1981] Taketani, Sh.; Tokunaga, R. Rat liver ferrochelatase. Purification, properties, and stimulation by fatty acids (1981), J. Biol. Chem., 256, 12748-12753.
[Dailey 1982] Dailey, H.A. Purification and characterization of membrane-bound ferrochelatase from Rhodopseudomonas sphaeroides (1982), J. Biol. Chem., 257, 14714-14718.
[Day 1998] Day, A.L.; Parsons, B.M.; Dailey, H.A. Cloning and characterization of Gallus and Xenopus ferrochelatases: presence of the [2Fe-2S] cluster in nonmammalian ferrochelatase (1998), Arch. Biochem. Biophys., 359, 160-169.
[Lloyd 1996] Lloyd, S.G.; Franco, R.; Moura, J.J.G.; Moura, I.; Ferreira, G.C.; Huynh, B.H. Functional necessity and physiochemical characteristics of the [2FE-2S] cluster in mammalian ferrochelatase (1996), J. Am. Chem. Soc., 118, 9892-9900.
[Dailey 1994] Dailey, H.A.; Sellers, V.M.; Dailey, T.A. Mammalian ferrochelatase. Expression and characterization of normal and two human protoporphyric ferrochelatases (1994), J. Biol. Chem., 269, 390-395.
[Wang 1999] Wang, K.F.; Wu, C.K.; Sellers, V.M.; Rose, J.P.; Wang, B.C.; Dailey, H.A. Purification, crystallization and preliminary x-ray analysis of Drosophila melanogaster ferrochelatase (1999), Acta Crystallogr. Sect. D, 55, 1201-1203.
[Hansson 1994] Hansson, M.; Hederstedt, L. Purification and characterisation of a water-soluble ferrochelatase from Bacillus subtilis (1994), Eur. J. Biochem., 220, 201-208.
[Hansson 1995] Hansson, M.; Al-Karadaghi, S. Purification, crystallization, and preliminary X-ray analysis of Bacillus subtilis ferrochelatase (1995), Proteins Struct. Funct. Genet., 23, 607-609.
[Sellers 1997] Sellers, V.M.; Dailey, H.A. Expression, purification, and characterization of recombinant mammalian ferrochelatase (1997), Methods Enzymol., 281, 378-387.
[Okuda 1994] Okuda, M.; Kohno, H.; Furukawa, T.; Tokunaga, R.; Taketani, S. Overexpression in Escherichia coli, and one-step purification of the human recombinant ferrochelatase (1994), Biochim. Biophys. Acta, 1200, 123-128.
[BRENDA reference 650118] BRENDA reference 650118 
[Dailey 2000] Dailey, H.A.; Dailey, T.A.; Wu, C.K.; Medlock, A.E.; Wang, K.F.; Rose, J.P.; Wang, B.C. Ferrochelatase at the millennium: structures, mechanisms and [2Fe-2S] clusters (2000), Cell. Mol. Life Sci., 57, 1909-1926.
[Schlor 2000] Schlor, S.; Herbert, M.; Rodenburg, M.; Blass, J.; Reidl, J. Characterization of ferrochelatase (hemH) mutations in Haemophilus influenzae (2000), Infect. Immun., 68, 3007-3009.
[Almiron 2001] Almiron, M.; Martinez, M.; Sanjuan, N.; Ugalde, R.A. Ferrochelatase is present in Brucella abortus and is critical for its intracellular survival and virulence (2001), Infect. Immun., 69, 6225-6230.
[Ferreira 1999] Ferreira, G.C. Ferrochelatase (1999), Int. J. Biochem. Cell Biol., 31, 995-1000.
[Lecerof 2000] Lecerof, D.; Fodje, M.; Hansson, A.; Hansson, M.; Al-Karadaghi, S. Structural and mechanistic basis of porphyrin metallation by ferrochelatase (2000), J. Mol. Biol., 297, 221-232.
[Leung 2001] Leung, Y.K.; Ho, J.W. Purification and properties of ferrochelatase from Chironomidae larvae (2001), Mol. Cell. Biochem., 220, 161-167.
[Suzuki 2000] Suzuki, T.; Masuda, T.; Inokuchi, H.; Shimada, H.; Ohta, H.; Takamiya, K. Overexpression, enzymatic properties and tissue localization of a ferrochelatase of cucumber (2000), Plant Cell Physiol., 41, 192-199.
[Varadharajan 2004] Varadharajan, S.; Sagar, B.K.; Rangarajan, P.N.; Padmanaban, G. Localization of ferrochelatase in Plasmodium falciparum (2004), Biochem. J., 384, 429-436.
[Franco 2005] Franco, R.; Bai, G.; Prosinecki, V.; Abrunhosa, F.; Ferreira, G.C.; Bastos, M. Porphyrin-substrate binding to murine ferrochelatase: effect on the thermal stability of the enzyme (2005), Biochem. J., 386, 599-605.
[Shi 2006a] Shi, Z.; Franco, R.; Haddad, R.; Shelnutt, J.A.; Ferreira, G.C. The conserved active-site loop residues of ferrochelatase induce porphyrin conformational changes necessary for catalysis (2006), Biochemistry, 45, 2904-2912.
[Najahi-Missaoui 2005] Najahi-Missaoui, W.; Dailey, H.A. Production and characterization of erythropoietic protoporphyric heterodimeric ferrochelatases (2005), Blood, 106, 1098-1104.
[Kwon 2004] Kwon, S.J.; Petri, R.; DeBoer, A.L.; Schmidt-Dannert, C. A high-throughput screen for porphyrin metal chelatases: application to the directed evolution of ferrochelatases for metalloporphyrin biosynthesis (2004), ChemBioChem, 5, 1069-1074.
[Ohgari 2005] Ohgari, Y.; Sawamoto, M.; Yamamoto, M.; Kohno, H.; Taketani, S. Ferrochelatase consisting of wild-type and mutated subunits from patients with a dominant-inherited disease, erythropoietic protoporphyria, is an active but unstable dimer (2005), Hum. Mol. Genet., 14, 327-334.
[Shi 2004] Shi, Z.; Ferreira, G.C. Probing the active site loop motif of murine ferrochelatase by random mutagenesis (2004), J. Biol. Chem., 279, 19977-19986.
[Lange 2004] Lange, H.; Muhlenhoff, U.; Denzel, M.; Kispal, G.; Lill, R. The heme synthesis defect of mutants impaired in mitochondrial iron-sulfur protein biogenesis is caused by reversible inhibition of ferrochelatase (2004), J. Biol. Chem., 279, 29101-29108.
[Hansson 2006] Hansson, M.D.; Lindstam, M.; Hansson, M. Crosstalk between metal ions in Bacillus subtilis ferrochelatase (2006), J. Biol. Inorg. Chem., 11, 325-333.
[Shipovskov 2005] Shipovskov, S.; Karlberg, T.; Fodje, M.; Hansson, M.D.; Ferreira, G.C.; Hansson, M.; Reimann, C.T.; Al-Karadaghi, S. Metallation of the transition-state inhibitor N-methyl mesoporphyrin by ferrochelatase: implications for the catalytic reaction mechanism (2005), J. Mol. Biol., 352, 1081-1090.
[Leung 2004] Leung, Y.K.; Wong, K.F.; Lee, H.K.; Ho, J.W. Cloning and characterization of chironomidae ferrochelatase: copper activation of the purified ferrochelatase (2004), Mol. Cell. Biochem., 262, 225-231.
[van Lis 2005] van Lis, R.; Atteia, A.; Nogaj, L.A.; Beale, S.I. Subcellular localization and light-regulated expression of protoporphyrinogen IX oxidase and ferrochelatase in Chlamydomonas reinhardtii (2005), Plant Physiol., 139, 1946-1958.
[Shepherd 2006] Shepherd, M.; Dailey, T.A.; Dailey, H.A. A new class of [2Fe-2S]-cluster-containing protoporphyrin (IX) ferrochelatases (2006), Biochem. J., 397, 47-52.
[Shi 2006b] Shi, Z.; Ferreira, G.C. Modulation of inhibition of ferrochelatase by N-methylprotoporphyrin (2006), Biochem. J., 399, 21-28.
[Taketani 2007] Taketani, S.; Ishigaki, M.; Mizutani, A.; Uebayashi, M.; Numata, M.; Ohgari, Y.; Kitajima, S. Heme synthase (ferrochelatase) catalyzes the removal of iron from heme and demetalation of metalloporphyrins (2007), Biochemistry, 46, 15054-15061.
[Hoggins 2007] Hoggins, M.; Dailey, H.A.; Hunter, C.N.; Reid, J.D. Direct measurement of metal ion chelation in the active site of human ferrochelatase (2007), Biochemistry, 46, 8121-8127.
[Hansson 2007] Hansson, M.D.; Karlberg, T.; Rahardja, M.A.; Al-Karadaghi, S.; Hansson, M. Amino acid residues His183 and Glu264 in Bacillus subtilis ferrochelatase direct and facilitate the insertion of metal ion into protoporphyrin IX (2007), Biochemistry, 46, 87-94.
[Sobotka 2008] Sobotka, R.; McLean, S.; Zuberova, M.; Hunter, C.N.; Tichy, M. The C-terminal extension of ferrochelatase is critical for enzyme activity and for functioning of the tetrapyrrole pathway in Synechocystis PCC 6803 (2008), J. Bacteriol., 6, 2086-2095.
[Medlock 2007a] Medlock, A.E.; Dailey, T.A.; Ross, T.A.; Dailey, H.A.; Lanzilotta, W.N. A pi-helix switch selective for porphyrin deprotonation and product release in human ferrochelatase (2007), J. Mol. Biol., 373, 1006-1016.
[Cobbold 2006] Cobbold, C.; Roberts, A.; Badminton, M. Erythropoietic protoporphyria: a functional analysis of the leader sequence of human ferrochelatase (2006), Mol. Genet. Metab., 89, 227-232.
[Medlock 2007b] Medlock, A.; Swartz, L.; Dailey, T.A.; Dailey, H.A.; Lanzilotta, W.N. Substrate interactions with human ferrochelatase (2007), Proc. Natl. Acad. Sci. USA, 104, 1789-1793.
[Chen 2010] Chen, W.; Dailey, H.A.; Paw, B.H. Ferrochelatase forms an oligomeric complex with mitoferrin-1 and Abcb10 for erythroid heme biosynthesis (2010), Blood, 116, 628-630.
[Amo 2009] Amo, T.; Kawanishi, N.; Uchida, M.; Fujita, H.; Oyanagi, E.; Utsumi, T.; Ogino, T.; Inoue, K.; Shuin, T.; Utsumi, K.; Sasaki, J. Mechanism of cell death by 5-aminolevulinic acid-based photodynamic action and its enhancement by ferrochelatase inhibitors in human histiocytic lymphoma cell line U937 (2009), Cell Biochem. Funct., 27, 503-515.
[Schimmel 2009] Schimmel, R.J.; Van Tuyll Van Serooskerke, A.M.; Bladergroen, R.S.; Van Steensel, A.M.; van Geel, M.; Pasmans, S.G.; Frank, J. Exclusion of ferrochelatase gene mutations in patients with seasonal palmoplantar keratoderma (2009), Cell. Mol. Biol. (Noisy-le-grand), 55, 111-117.
[Delaby 2009] Delaby, C.; Lyoumi, S.; Ducamp, S.; Martin-Schmitt, C.; Gouya, L.; Deybach, J.C.; Beaumont, C.; Puy, H. Excessive erythrocyte PPIX influences the hematologic status and iron metabolism in patients with dominant erythropoietic protoporphyria (2009), Cell. Mol. Biol. (Noisy-le-grand), 55, 45-52.
[Davidson 2009] Davidson, R.E.; Chesters, C.J.; Reid, J.D. Metal ion selectivity and substrate inhibition in the metal ion chelation catalyzed by human ferrochelatase (2009), J. Biol. Chem., 284, 33795-33799.
[Medlock 2009] Medlock, A.E.; Carter, M.; Dailey, T.A.; Dailey, H.A.; Lanzilotta, W.N. Product release rather than chelation determines metal specificity for ferrochelatase (2009), J. Mol. Biol., 393, 308-319.
[Miyake 2009] Miyake, M.; Ishii, M.; Kawashima, K.; Kodama, T.; Sugano, K.; Fujimoto, K.; Hirao, Y. siRNA-mediated knockdown of the heme synthesis and degradation pathways: modulation of treatment effect of 5-aminolevulinic acid-based photodynamic therapy in urothelial cancer cell lines (2009), Photochem. Photobiol., 85, 1020-1027.
[Sudhamsu 2010] Sudhamsu, J.; Kabir, M.; Airola, M.V.; Patel, B.A.; Yeh, S.R.; Rousseau, D.L.; Crane, B.R. Co-expression of ferrochelatase allows for complete heme incorporation into recombinant proteins produced in E. coli (2010), Protein Expr. Purif., 73, 78-82.
[Chau 2010] Chau, T.T.; Ishigaki, M.; Kataoka, T.; Taketani, S. Porcine ferrochelatase: the relationship between iron-removal reaction and the conversion of heme to Zn-protoporphyrin (2010), Biosci. Biotechnol. Biochem., 74, 1415-1420.
[Crooks 2010] Crooks, D.; Ghosh, M.; Haller, R.; Tong, W.; Rouault, T. Posttranslational stability of the heme biosynthetic enzyme ferrochelatase is dependent on iron availability and intact iron-sulfur cluster assembly machinery (2010), Blood, 115, 860-869.
[Asuru 2011] Asuru, A.; Busenlehner, L. Analysis of human ferrochelatase iron binding via amide hydrogen/deuterium exchange mass spectrometry (2011), Int. J. Mass Spectrom., 302, 76-84.
[Hansson 2011] Hansson, M.D.; Karlberg, T.; Soederberg, C.A.; Rajan, S.; Warren, M.J.; Al-Karadaghi, S.; Rigby, S.E.; Hansson, M. Bacterial ferrochelatase turns human: Tyr13 determines the apparent metal specificity of Bacillus subtilis ferrochelatase (2011), J. Biol. Inorg. Chem., 16, 235-242.
[Kang 2010] Kang, K.; Lee, K.; Park, S.; Lee, S.; Kim, Y.; Back, K. Overexpression of rice ferrochelatase I and II leads to increased susceptibility to oxyfluorfen herbicide in transgenic rice (2010), J. Plant Biol., 53, 291-296.
[Idnurm 2010] Idnurm, A.; Heitman, J. Ferrochelatase is a conserved downstream target of the blue light-sensing White collar complex in fungi (2010), Microbiology, 156, 2393-2407.
[Sobotka 2011] Sobotka, R.; Tichy, M.; Wilde, A.; Hunter, C.N. Functional assignments for the carboxyl-terminal domains of the ferrochelatase from Synechocystis PCC 6803: the CAB domain plays a regulatory role, and region II is essential for catalysis (2011), Plant Physiol., 155, 1735-1747.
[Asuru 2012] Asuru, A.P.; An, M.; Busenlehner, L.S. Dissection of porphyrin-induced conformational dynamics in the heme biosynthesis enzyme ferrochelatase (2012), Biochemistry, 51, 7116-7127.
[Chau 2011] Chau, T.T.; Ishigaki, M.; Kataoka, T.; Taketani, S. Ferrochelatase catalyzes the formation of Zn-protoporphyrin of dry-cured ham via the conversion reaction from heme in meat (2011), J. Agric. Food Chem., 59, 12238-12245.
[Watanabe 2013] Watanabe, S.; Hanaoka, M.; Ohba, Y.; Ono, T.; Ohnuma, M.; Yoshikawa, H.; Taketani, S.; Tanaka, K. Mitochondrial localization of ferrochelatase in a red alga Cyanidioschyzon merolae (2013), Plant Cell Physiol., 54, 1289-1295.
[Storm 2013] Storm, P.; Tibiletti, T.; Hall, M.; Funk, C. Refolding and enzyme kinetic studies on the ferrochelatase of the cyanobacterium Synechocystis sp. PCC 6803 (2013), PLoS ONE, 8, e55569.
[Kim 2018] Kim, H.; Kim, H.; Lee, J.K. Biochemical characterization of protoporphyrinogen dehydrogenase and protoporphyrin ferrochelatase of Vibrio vulnificus and the critical complex formation between these enzymes (2018), Biochim. Biophys. Acta, 1862, 2674-2687 .
[Wu 2016] Wu, J.; Wen, S.; Zhou, Y.; Chao, H.; Shen, Y. Human ferrochelatase insights for the mechanism of ferrous iron approaching protoporphyrin IX by QM/MM and QTCP free energy studies (2016), J. Chem. Inf. Model., 56, 2421-2433 .
[Nakai 2016] Nakai, Y.; Tatsumi, Y.; Miyake, M.; Anai, S.; Kuwada, M.; Onishi, S.; Chihara, Y.; Tanaka, N.; Hirao, Y.; Fujimoto, K. Expression of ferrochelatase has a strong correlation in protoporphyrin IX accumulation with photodynamic detection of bladder cancer (2016), Photodiagnosis Photodyn. Ther., 13, 225-232 .
[Medlock 2021] Medlock, A.E.; Najahi-Missaoui, W.; Shiferaw, M.T.; Albetel, A.N.; Lanzilotta, W.N.; Dailey, H.A. Insight into the function of active site residues in the catalytic mechanism of human ferrochelatase (2021), Biochem. J., 478, 3239-3252 .
[Abril 2022] Abril, B.; Sanchez-Torres, E.; Bou, R.; Benedito, J.; Garcia-Perez, J. Influence of pork liver drying on ferrochelatase activity for zinc protoporphyrin formation (2022), LWT-Food Sci. Technol., 171, 114128.
[Mansi 2022] Mansi, M.; Howley, R.; Chen, B. Methods to measure the inhibition of ABCG2 transporter and ferrochelatase activity to enhance aminolevulinic acid-protoporphyrin IX fluorescence-guided tumor detection and resection (2022), Methods Mol. Biol., 2394, 823-835.
[Abril 2021] Abril, B.; Sanchez-Torres, E.A.; Bou, R.; Garcia-Perez, J.V.; Benedito, J. Ultrasound intensification of ferrochelatase extraction from pork liver as a strategy to improve ZINC-protoporphyrin formation (2021), Ultrason. Sonochem., 78, 105703.